Functional Screen Reveals an Extensive Layer of Transcriptional and Splicing Control Underlying RAS/MAPK Signaling in Drosophila
A Functional Screen Reveals an Extensive Layer of Transcriptional and Splicing Control Underlying RAS/MAPK Signaling in Drosophila. Dariel Ashton-Beaucage, et al. PLoS Biol. 2014 Mar;12(3):e1001809. PMC3958334, F3

(A) Unsupervised hierarchical clustering of secondary screen results. The 13 secondary assays are listed at the top of the clustering diagram. Bona fide MAPK pathway components are identified with an asterisk. (B) Protein interaction network (PIN) assembled using interaction data from Drosophila and homologs from other species. Edge color represents the source of the interaction data and edge width denotes the number of distinct experimental evidences for a given interaction. The coloring of the node border represents RASV12 screen results while the coloring of the node center reflects MAPK protein levels. Node shapes reflect the functional category of the hits and specificity results are represented by the size of nodes. In both panels, epistasis results are represented by the coloring of gene symbols in orange (RAS-RAF), magenta (RAF-MEK), dark blue (MEK-MAPK), or grey (ambiguous). MAPK pathway components, STRIPAK (shaded area 1) and splicing factors (shaded area 2) group together in both the clustering analysis and PIN. Note that the full name is used for the gene raspberry, instead of ras, to avoid confusion with Ras85D.

Automatic matches of the figure's words to Homo sapiens gene names (unchecked): MED31, MYB, AGO1, FNTA, LSM4, RCD1, CDC37, DROSHA, MOB4, CDK12, SLMAP, RPS8, RPS29, RPS3, RPL24, NUP153, RPS3A, RNPS1, SPX, BRD8, MFAP1, RAC1
